Gluconeogenesis in Burkholderia vietnamiensis (strain G4 / LMG 22486) (Burkholderia cepacia (strain R1808))

Class: Carbohydrate biosynthesis

Member: Fructose-1,6-bisphosphatase class 1, gene fbp (Bcep1808_0934), UniProt A4JCE2, EC 3.1.3.11
  beta-D-fructose 1,6-bisphosphate + H2O = beta-D-fructose 6-phosphate + phosphate [RHEA:11064]
  Cofactors: Mg(2+)
  Location: Cytoplasm
  Evidence for the pathway: by sequence model
